Reaction: 1,2-dihydro-beta-NAD:oxygen oxidoreductase (H2O2-forming)
KEGG reaction R11504

Equation:
1,2-Dihydro-beta-NAD + H+ + Oxygen <=> NAD+ + Hydrogen peroxide

Compounds:
  NAD+ (C00003, C21H28N7O14P2)
  Oxygen (C00007, O2)
  Hydrogen peroxide (C00027, H2O2)
  H+ (C00080, H)
  1,2-Dihydro-beta-NAD (C21423)

Substrate-product pairs:
  NAD+ / 1,2-Dihydro-beta-NAD (RC03455)

Enzymes:
  renalase (EC 1.6.3.5)

Cross-references:
  RHEA: 40398
